Regulated entity: MYH1
Type: protein
Organism: Homo sapiens
Identifier: P12882
Protein name: Myosin-1

Curated causal relations that act on it:
- ANGPT1 (Angiopoietin-1) increases the expression of MYH1 by transcriptional regulation (indirect).
  Evidence (PMID 26042050; Mus musculus, myoblast): Exogenous Ang-1 enhanced myogenic (MyoD and Myogenin) mRNA in differentiating myoblasts and increased myosin heavy chain protein.
- MEF2A (Myocyte-specific enhancer factor 2A) increases the expression of MYH1 by transcriptional regulation.
  Evidence (PMID 15728583; Mus musculus): Myocyte enhancer factor-2 and serum response factor binding elements regulate fast Myosin heavy chain transcription in vivo. We show that the upstream promoter region of the gene most abundantly expressed in mouse skeletal muscles, IIb MyHC, retains binding activity and transcriptional activation for three positive transcription factors, the serum response factor, Oct-1, and myocyte enhancer factor-2, whereas the other two genes (IIa and IId/x) have nucleotide substitutions in these sites that reduce binding and transcriptional activation
- MEF2C (Myocyte-specific enhancer factor 2C) increases the expression of MYH1 by transcriptional regulation.
  Evidence (PMID 15728583; Mus musculus): Myocyte enhancer factor-2 and serum response factor binding elements regulate fast Myosin heavy chain transcription in vivo. We show that the upstream promoter region of the gene most abundantly expressed in mouse skeletal muscles, IIb MyHC, retains binding activity and transcriptional activation for three positive transcription factors, the serum response factor, Oct-1, and myocyte enhancer factor-2, whereas the other two genes (IIa and IId/x) have nucleotide substitutions in these sites that reduce binding and transcriptional activation
- MEF2D (Myocyte-specific enhancer factor 2D) increases the expression of MYH1 by transcriptional regulation.
  Evidence (PMID 15728583; Mus musculus, skeletal muscle): Myocyte enhancer factor-2 and serum response factor binding elements regulate fast Myosin heavy chain transcription in vivo. We show that the upstream promoter region of the gene most abundantly expressed in mouse skeletal muscles, IIb MyHC, retains binding activity and transcriptional activation for three positive transcription factors, the serum response factor, Oct-1, and myocyte enhancer factor-2, whereas the other two genes (IIa and IId/x) have nucleotide substitutions in these sites that reduce binding and transcriptional activation
- POU2F1 (POU domain, class 2, transcription factor 1) increases the expression of MYH1 by transcriptional regulation.
  Evidence (PMID 15728583; Mus musculus, skeletal muscle): Myocyte enhancer factor-2 and serum response factor binding elements regulate fast Myosin heavy chain transcription in vivo. We show that the upstream promoter region of the gene most abundantly expressed in mouse skeletal muscles, IIb MyHC, retains binding activity and transcriptional activation for three positive transcription factors, the serum response factor, Oct-1, and myocyte enhancer factor-2, whereas the other two genes (IIa and IId/x) have nucleotide substitutions in these sites that reduce binding and transcriptional activation
- TEK (Angiopoietin-1 receptor) increases the expression of MYH1 by transcriptional regulation (indirect).
  Evidence (PMID 26042050; Mus musculus, myoblast): the effects of the angiopoietins are not specific for vascular endothelial cells, as their receptors (Tie1, Tie2) are known to be expressed in hematopoietic cells and they have also recently been shown to be expressed in skeletal muscle cellsExogenous Ang-1 enhanced myogenic (MyoD and Myogenin) mRNA in differentiating myoblasts and increased myosin heavy chain protein.